MetaCyc pathway: detoxification of reactive carbonyls in chloroplasts

10 reactions in ModelSEED biochemistry, ordered through shared intermediates.

1. rxn01832 | R02528 | NADPH + H+ + 2-Oxopropanal <=> NADP + Acetol | EC 1.1.1.-; dG'0 -6.5 +/- 0.5 kcal/mol (eQuilibrator)
2. rxn02549 | Allyl-alcohol:NADP+ oxidoreductase | NADP + 2-Propen-1-ol <=> NADPH + H+ + Propenal | EC 1.1.1.54; dG'0 6.9 +/- 0.3 kcal/mol (eQuilibrator)
3. rxn22745 | RXN-12281.c | NADPH + H+ + Propenal => NADP + Propanal | EC 1.3.1.-; dG'0 -16.2 +/- 0.5 kcal/mol (eQuilibrator)
4. rxn19089 | RXN-12300.c | NADPH + H+ + 3-Hexenal <=> NADP + 3-Hexenol | EC 1.1.1.-; dG'0 -4.3 +/- 2.1 kcal/mol (dGPredictor)
5. rxn19091 | RXN-12297.c | NADPH + H+ + (E)-2-penten-1-al <=> NADP + (E)-2-pentenol | EC 1.1.1.-; dG'0 -6.9 +/- 0.3 kcal/mol (eQuilibrator)
6. rxn19094 | RXN-12299.c | NADPH + H+ + Leaf aldehyde <=> NADP + trans-2-hexenol | EC 1.1.1.-; dG'0 -6.9 +/- 0.3 kcal/mol (eQuilibrator)
7. rxn22750 | RXN-12292.c | NADPH + H+ + (Z)-but-2-enal => NADP + Butanal | EC 1.3.1.-
8. rxn22752 | RXN-12293.c | NADPH + H+ + 1-buten-3-one => NADP + MEK | EC 1.3.1.-; dG'0 -16.2 +/- 0.5 kcal/mol (eQuilibrator)
9. rxn22755 | RXN-12295.c | NADPH + H+ + 1-penten-3-one => NADP + 1-pentan-3-one | EC 1.3.1.-; dG'0 -16.2 +/- 0.5 kcal/mol (eQuilibrator)
10. rxn22757 | RXN-12296.c | NADPH + H+ + (E)-2-hexen-4-one => NADP + 3-hexanone | EC 1.3.1.-; dG'0 -15.5 +/- 0.4 kcal/mol (eQuilibrator)

Classes: Detoxification; Metabolic Clusters